Acenocoumarol Drug Metabolism Action Pathway (SMP0143755, PW145423)

Organism: Homo sapiens
Category: Metabolite Pathway / Drug Action

Compounds and other labels in the diagram:
Acenocoumarol